LINC02263 (Homo sapiens): relations recorded in Comparative Toxicogenomics Database

LINC02263 is affected by gold molecular entity [PMID 34973136]; sodium arsenite [PMID 34032870].